Chsy1 (MGI:MGI:2681120)
GO-CAM causal activity model. Organism: Mus musculus.

Annotated activities:
- Chsy1 has glucuronosyl-N-acetylgalactosaminyl-proteoglycan 4-beta-N-acetylgalactosaminyltransferase activity [GO_REF:0000008]
- Chsy1 has glycosyltransferase activity [PMID 22952769]
- Chsy1 acts causally upstream of or within sulfation (input proteoglycan) [PMID 22280990]
- Chsy1 acts causally upstream of or within chondrocyte development (occurs in skeleton) [PMID 22280990]
- Chsy1 acts causally upstream of or within proximal/distal pattern formation (occurs in hand) [PMID 22280990]
- Chsy1 acts causally upstream of or within chondroitin sulfate proteoglycan biosynthetic process [GO_REF:0000008]
- Chsy1 acts causally upstream of or within positive regulation of smoothened signaling pathway [PMID 22280990]
- Chsy1 acts causally upstream of or within cartilage development (results in development of skeleton) [PMID 22280990]
- Chsy1 acts causally upstream of or within bone morphogenesis (results in morphogenesis of skeleton) [PMID 22280990]
- Chsy1 acts causally upstream of or within proximal/distal pattern formation (occurs in foot) [PMID 22280990]